# PIK3R3
Type: protein
Organism: Homo sapiens
Identifier: Q92569
Protein name: Phosphatidylinositol 3-kinase regulatory subunit gamma

Curated causal relations that act on it:
1. IGF1R (Insulin-like growth factor 1 receptor) up-regulates PIK3R3 by binding; regulator modified by phosphorylation:Tyr1346.
  Evidence (PMID 9415396; Homo sapiens): Moreover, we found that the insulin-like growth factor-1 receptor (igf-ir) bound to p55pik;the interaction occurred at the receptor tyrosine 1316 and involved both p55pik sh2 domains.
2. PLEKHG2 (Pleckstrin homology domain-containing family G member 2) up-regulates the activity of PIK3R3 by binding.
  Evidence (PMID 24378532; Homo sapiens, HEK-293 cell; done): Through deletion and base substitution mutagenesis we have identified Tyr489 of PLEKHG2 as the site phosphorylated by cSrc.The interaction between PLEKHG2 and the full-length of PIK3R3, but not ABL1, occurs in a tyrosine-phosphorylation-dependent manner.
3. ALK (ALK tyrosine kinase receptor) up-regulates the activity of PIK3R3 by phosphorylation.
  Evidence (PMID 27322022; Homo sapiens, lung cancer cell line): Subsequent studies revealed that ALK promoted cell migration through the P3K-AKT pathway via the p55γ regulatory subunit of PI3K.
4. INSR (Insulin receptor) acts, with unknown effect, on PIK3R3 by phosphorylation at Tyr341 (NEDADENyFINEEDE).
  Evidence (PMID 7542745; Homo sapiens, brain, kidney): This pattern of 32p-tyr release unambiguously identified tyr-341 in p55pik as a major in vitro phosphorylation site.